(3R)-3-hydroxy-L-glutamine (cpd46883) in ModelSEED biochemistry

formula C5H10N2O4, charge 0, mass 162.145; SMILES NC(=O)C[C@@H](O)[C@H]([NH3+])C(=O)[O-]; InChIKey JNFVXFXEIGUSBZ-FONMRSAGSA-N

MetaCyc CPD-23414

Formed in:
- ATP + NH3 + 3-Hydroxy-L-glutamate <=> PPi + AMP + H+ + (3R)-3-hydroxy-L-glutamine (rxn57233)
Consumed in:
- NADPH + O2 + H+ + (3R)-3-hydroxy-L-glutamine => H2O + NADP + (3R)-3,N5-dihydroxy-L-glutamine (rxn60182)